One subsystem of iSBO_1134, a genome-scale metabolic model of Shigella boydii Sb227: 283 reactions and 182 genes (part 2 of 2).

reaction | equation | compartment | EC | gene rule | PMID
L-alanyl-D-glutamate transport in via proton symport (periplasm) | L-alanine-D-glutamate [periplasm] + H+ [periplasm] → L-alanine-D-glutamate [cytosol] + H+ [cytosol] | several | - | ydgR [SBO_1500] or yhiP [SBO_3494] or ybgH [SBO_0568] | -
L-alanyl-L-glutamate transport in via proton symport (periplasm) | L-alanine-L-glutamate [periplasm] + H+ [periplasm] → L-alanine-L-glutamate [cytosol] + H+ [cytosol] | several | - | ydgR [SBO_1500] or yhiP [SBO_3494] or ybgH [SBO_0568] | -
Lactose transport via proton aniport (periplasm) | H+ [periplasm] + Lactose [cytosol] → H+ [cytosol] + Lactose [periplasm] | several | - | yeiO [SBO_2154] or yabM [SBO_0057] or ydeA [SBO_1646] | -
L-lactate reversible transport via proton symport (periplasm) | H+ [periplasm] + L-Lactate [periplasm] ⇌ H+ [cytosol] + L-Lactate [cytosol] | several | - | lldP [SBO_3608] | -
L-leucine transport via ABC system (periplasm) | ATP [cytosol] + H2O [cytosol] + L-Leucine [periplasm] → ADP [cytosol] + H+ [cytosol] + L-Leucine [cytosol] + Phosphate [cytosol] | several | - | (livF [SBO_3449] and livG [SBO_3450] and livH [SBO_3452] and livJ [SBO_3457] and livM [SBO_3451]) or (livF [SBO_3449] and livG [SBO_3450] and livH [SBO_3452] and livK [SBO_3453] and livM [SBO_3451]) | -
L-leucine reversible transport via proton symport (periplasm) | H+ [periplasm] + L-Leucine [periplasm] ⇌ H+ [cytosol] + L-Leucine [cytosol] | several | - | brnQ [SBO_0295] | -
Lipoate transport via proton symport (periplasm) | H+ [periplasm] + Lipoate [periplasm] → H+ [cytosol] + Lipoate [cytosol] | several | - | - | -
L-Lyxose transport via proton symport (periplasm) | H+ [periplasm] + L-Lyxose [periplasm] → H+ [cytosol] + L-Lyxose [cytosol] | several | - | rhaT [SBO_3925] | -
D-mannose transport via PEP:Pyr PTS (periplasm) | D-Mannose [periplasm] + Phosphoenolpyruvate [cytosol] → D-Mannose 6-phosphate [cytosol] + Pyruvate [cytosol] | several | - | manX [SBO_1229] and manY [SBO_1230] and manZ [SBO_1231] and ptsH [SBO_2439] and ptsI [SBO_2440] | -
D-Malate transport via proton symport (2 H) (periplasm) | 2 H+ [periplasm] + D-Malate [periplasm] → 2 H+ [cytosol] + D-Malate [cytosol] | several | - | dctA [SBO_3527] | -
Maltose transport via PEP:Pyr PTS (periplasm) | Maltose [periplasm] + Phosphoenolpyruvate [cytosol] → Maltose 6'-phosphate [cytosol] + Pyruvate [cytosol] | several | - | crr [SBO_2441] and malX [SBO_1513] and ptsH [SBO_2439] and ptsI [SBO_2440] | -
Mannose-6-phosphate transport via phosphate antiport (periplasm) | D-Mannose 6-phosphate [periplasm] + 2 Phosphate [cytosol] → D-Mannose 6-phosphate [cytosol] + 2 Phosphate [periplasm] | several | - | uhpT [SBO_3703] | -
2-O-alpha-mannosyl-D-glycerate transport via PEP:Pyr PTS (periplasm) | 2(alpha-D-Mannosyl)-D-glycerate [periplasm] + Phosphoenolpyruvate [cytosol] → 2(alpha-D-Mannosyl-6-phosphate)-D-glycerate [cytosol] + Pyruvate [cytosol] | several | - | hrsA [SBO_0589] and ptsH [SBO_2439] and ptsI [SBO_2440] | -
L-histidine transport via ABC system (periplasm) | ATP [cytosol] + H2O [cytosol] + L-Histidine [periplasm] → ADP [cytosol] + H+ [cytosol] + L-Histidine [cytosol] + Phosphate [cytosol] | several | 3.6.3.21 | hisJ [SBO_2346] and hisM [SBO_2344] and hisP [SBO_2343] and hisQ [SBO_2345] | -
L-histidine reversible transport via proton symport (periplasm) | H+ [periplasm] + L-Histidine [periplasm] ⇌ H+ [cytosol] + L-Histidine [cytosol] | several | - | aroP [SBO_0101] | -
Methanol reversible transport via diffusion (periplasm) | Methanol [periplasm] ⇌ Methanol [cytosol] | several | - | none (spontaneous) | -
D-methionine transport via ABC system (periplasm) | ATP [cytosol] + H2O [cytosol] + D-Methionine [periplasm] → ADP [cytosol] + H+ [cytosol] + D-Methionine [cytosol] + Phosphate [cytosol] | several | - | yaeE [SBO_0187] and abc [SBO_0188] and yaeC [SBO_0186] | -
L-methionine S-oxide transport via ABC system (periplasm) | ATP [cytosol] + H2O [cytosol] + L-Methionine Sulfoxide [periplasm] → ADP [cytosol] + H+ [cytosol] + L-Methionine Sulfoxide [cytosol] + Phosphate [cytosol] | several | - | - | -
L-methionine R-oxide transport via ABC system (periplasm) | ATP [cytosol] + H2O [cytosol] + L-methionine-R-sulfoxide [periplasm] → ADP [cytosol] + H+ [cytosol] + L-methionine-R-sulfoxide [cytosol] + Phosphate [cytosol] | several | - | - | -
Mannitol transport via PEP:Pyr PTS (periplasm) | D-Mannitol [periplasm] + Phosphoenolpyruvate [cytosol] → D-Mannitol 1-phosphate [cytosol] + Pyruvate [cytosol] | several | - | mtlA [SBO_3597] and ptsH [SBO_2439] and ptsI [SBO_2440] | -
L-methionine transport via ABC system (periplasm) | ATP [cytosol] + H2O [cytosol] + L-Methionine [periplasm] → ADP [cytosol] + H+ [cytosol] + L-Methionine [cytosol] + Phosphate [cytosol] | several | - | yaeE [SBO_0187] and abc [SBO_0188] and yaeC [SBO_0186] | -
Manganese (Mn+2) transport in via proton symport (periplasm) | H+ [periplasm] + Manganese [periplasm] → H+ [cytosol] + Manganese [cytosol] | several | - | SBO_2417 | -
L-homoserineserine efflux via proton symport | H+ [periplasm] + L-Homoserine [cytosol] → H+ [cytosol] + L-Homoserine [periplasm] | several | - | ybiF [SBO_0704] or yigK [SBO_3836] | -
Methanesulfonate transport via ABC system (periplasm) | ATP [cytosol] + H2O [cytosol] + Methanesulfonate [periplasm] → ADP [cytosol] + H+ [cytosol] + Methanesulfonate [cytosol] + Phosphate [cytosol] | several | - | ycbO [SBO_2227] and ssuB and ssuC | -
Nicotinic acid uptake (periplasm) | Nicotinate [periplasm] → Nicotinate [cytosol] | several | - | - | -
NMN permease (periplasm) | NMN [periplasm] → NMN [cytosol] | several | - | pnuC [SBO_0606] | -
NMN transport via NMN glycohydrolase (periplasm) | H2O [cytosol] + NMN [periplasm] → H+ [cytosol] + Nicotinamide [cytosol] + Alpha-D-Ribose 5-phosphate [cytosol] | several | 3.2.2.14 | - | -
Hypoxanthine transport (periplasm) | Hypoxanthine [periplasm] ⇌ Hypoxanthine [cytosol] | several | - | - | -
Orotate transport via proton symport (2 H) (periplasm) | 2 H+ [periplasm] + Orotate [periplasm] → 2 H+ [cytosol] + Orotate [cytosol] | several | - | dctA [SBO_3527] | -
Protoheme transport via ABC system (periplasm) | ATP [cytosol] + H2O [cytosol] + Protoheme [cytosol] → ADP [cytosol] + H+ [cytosol] + Protoheme [periplasm] + Phosphate [cytosol] | several | 3.6.3.41 | ccmA [SBO_2106] and ccmB [SBO_2107] and ccmC [SBO_2108] and ccmD [SBO_2109] and ccmE [SBO_2110] | -
Phosphatidate transport via ABC system (n-C12:0, periplasm) | ATP [cytosol] + H2O [cytosol] + 1,2-didodecanoyl-sn-glycerol 3-phosphate [cytosol] → ADP [cytosol] + H+ [cytosol] + 1,2-didodecanoyl-sn-glycerol 3-phosphate [periplasm] + Phosphate [cytosol] | several | - | msbA [SBO_2202] | -
Phosphatidate transport via ABC system (n-C14:0, periplasm) | ATP [cytosol] + H2O [cytosol] + 1,2-ditetradecanoyl-sn-glycerol 3-phosphate [cytosol] → ADP [cytosol] + H+ [cytosol] + 1,2-ditetradecanoyl-sn-glycerol 3-phosphate [periplasm] + Phosphate [cytosol] | several | - | msbA [SBO_2202] | -
Phosphatidate transport via ABC system (n-C14:1, periplasm) | ATP [cytosol] + H2O [cytosol] + 1,2-ditetradec-7-enoyl-sn-glycerol 3-phosphate [cytosol] → ADP [cytosol] + H+ [cytosol] + 1,2-ditetradec-7-enoyl-sn-glycerol 3-phosphate [periplasm] + Phosphate [cytosol] | several | - | msbA [SBO_2202] | -
Phosphatidate transport via ABC system (n-C16:0, periplasm) | ATP [cytosol] + H2O [cytosol] + 1,2-dihexadecanoyl-sn-glycerol 3-phosphate [cytosol] → ADP [cytosol] + H+ [cytosol] + 1,2-dihexadecanoyl-sn-glycerol 3-phosphate [periplasm] + Phosphate [cytosol] | several | - | msbA [SBO_2202] | -
L-phenylalanine reversible transport via proton symport (periplasm) | H+ [periplasm] + L-Phenylalanine [periplasm] ⇌ H+ [cytosol] + L-Phenylalanine [cytosol] | several | - | yddG [SBO_1584] or aroP [SBO_0101] or pheP [SBO_0437] | -
Phosphatidate transport via ABC system (n-C16:1, periplasm) | ATP [cytosol] + H2O [cytosol] + 1,2-dihexadec-9-enoyl-sn-glycerol 3-phosphate [cytosol] → ADP [cytosol] + H+ [cytosol] + 1,2-dihexadec-9-enoyl-sn-glycerol 3-phosphate [periplasm] + Phosphate [cytosol] | several | - | msbA [SBO_2202] | -
Phosphatidate transport via ABC system (n-C18:0, periplasm) | ATP [cytosol] + H2O [cytosol] + 1,2-dioctadecanoyl-sn-glycerol 3-phosphate [cytosol] → ADP [cytosol] + H+ [cytosol] + 1,2-dioctadecanoyl-sn-glycerol 3-phosphate [periplasm] + Phosphate [cytosol] | several | - | msbA [SBO_2202] | -
Phosphatidate transport via ABC system (n-C18:1, periplasm) | ATP [cytosol] + H2O [cytosol] + 1,2-dioctadec-11-enoyl-sn-glycerol 3-phosphate [cytosol] → ADP [cytosol] + H+ [cytosol] + 1,2-dioctadec-11-enoyl-sn-glycerol 3-phosphate [periplasm] + Phosphate [cytosol] | several | - | msbA [SBO_2202] | -
Phenylacetaldehyde reversible transport via proton symport (periplasm) | H+ [periplasm] + Phenylacetaldehyde [periplasm] ⇌ H+ [cytosol] + Phenylacetaldehyde [cytosol] | several | - | - | -
Phosphatidylethanolamine transport via ABC system (n-C12:0, periplasm) | ATP [cytosol] + H2O [cytosol] + Phosphatidylethanolamine (didodecanoyl, n-C12:0) [cytosol] → ADP [cytosol] + H+ [cytosol] + Phosphatidylethanolamine (didodecanoyl, n-C12:0) [periplasm] + Phosphate [cytosol] | several | - | msbA [SBO_2202] | -
Phosphatidylethanolamine transport via ABC system (n-C14:0, periplasm) | ATP [cytosol] + H2O [cytosol] + Phosphatidylethanolamine (ditetradecanoyl, n-C14:0) [cytosol] → ADP [cytosol] + H+ [cytosol] + Phosphatidylethanolamine (ditetradecanoyl, n-C14:0) [periplasm] + Phosphate [cytosol] | several | - | msbA [SBO_2202] | -
Phosphatidylethanolamine transport via ABC system (n-C14:1, periplasm) | ATP [cytosol] + H2O [cytosol] + Phosphatidylethanolamine (ditetradec-7-enoyl, n-C14:1) [cytosol] → ADP [cytosol] + H+ [cytosol] + Phosphatidylethanolamine (ditetradec-7-enoyl, n-C14:1) [periplasm] + Phosphate [cytosol] | several | - | msbA [SBO_2202] | -
Phosphatidylethanolamine transport via ABC system (n-C16:0, periplasm) | ATP [cytosol] + H2O [cytosol] + Phosphatidylethanolamine (dihexadecanoyl, n-C16:0) [cytosol] → ADP [cytosol] + H+ [cytosol] + Phosphatidylethanolamine (dihexadecanoyl, n-C16:0) [periplasm] + Phosphate [cytosol] | several | - | msbA [SBO_2202] | -
Phosphatidylethanolamine transport via ABC system (n-C16:1, periplasm) | ATP [cytosol] + H2O [cytosol] + Phosphatidylethanolamine (dihexadec-9enoyl, n-C16:1) [cytosol] → ADP [cytosol] + H+ [cytosol] + Phosphatidylethanolamine (dihexadec-9enoyl, n-C16:1) [periplasm] + Phosphate [cytosol] | several | - | msbA [SBO_2202] | -
Phosphatidylethanolamine transport via ABC system (n-C18:0, periplasm) | ATP [cytosol] + H2O [cytosol] + Phosphatidylethanolamine (dioctadecanoyl, n-C18:0) [cytosol] → ADP [cytosol] + H+ [cytosol] + Phosphatidylethanolamine (dioctadecanoyl, n-C18:0) [periplasm] + Phosphate [cytosol] | several | - | msbA [SBO_2202] | -
Propanal transport via channel (periplasm) | Propanal [cytosol] ⇌ Propanal [periplasm] | several | - | - | -
Na+/Propionate symporter (periplasm) | Sodium [periplasm] + Propionate (n-C3:0) [periplasm] → Sodium [cytosol] + Propionate (n-C3:0) [cytosol] | several | - | putP [SBO_2042] | -
Phosphatidylethanolamine transport via ABC system (n-C18:1, periplasm) | ATP [cytosol] + H2O [cytosol] + Phosphatidylethanolamine (dioctadec-11-enoyl, n-C18:1) [cytosol] → ADP [cytosol] + H+ [cytosol] + Phosphatidylethanolamine (dioctadec-11-enoyl, n-C18:1) [periplasm] + Phosphate [cytosol] | several | - | msbA [SBO_2202] | -
3-phenylpropionate transport via proton symport, reversible (periplasm) | H+ [periplasm] + Phenylpropanoate [periplasm] ⇌ H+ [cytosol] + Phenylpropanoate [cytosol] | several | - | hcaT [SBO_2560] | -
Pantothenate sodium symporter (periplasm) | Sodium [periplasm] + (R)-Pantothenate [periplasm] → Sodium [cytosol] + (R)-Pantothenate [cytosol] | several | - | panF [SBO_3252] | -
L-proline transport via ABC system (periplasm) | ATP [cytosol] + H2O [cytosol] + L-Proline [periplasm] → ADP [cytosol] + H+ [cytosol] + Phosphate [cytosol] + L-Proline [cytosol] | several | - | proV [SBO_2839] and proW [SBO_2838] and proX [SBO_2837] | -
L-proline reversible transport via proton symport (periplasm) | H+ [periplasm] + L-Proline [periplasm] ⇌ H+ [cytosol] + L-Proline [cytosol] | several | - | proP [SBO_4138] | -
Na+/Proline-L symporter (periplasm) | Sodium [periplasm] + L-Proline [periplasm] → Sodium [cytosol] + L-Proline [cytosol] | several | - | putP [SBO_2042] | -
Psicoselysine transport via proton symport (periplasm) | H+ [periplasm] + Psicoselysine [periplasm] → H+ [cytosol] + Psicoselysine [cytosol] | several | - | yhfM [SBO_3358] | -
Putrescine transport via ABC system (periplasm) | ATP [cytosol] + H2O [cytosol] + Putrescine [periplasm] → ADP [cytosol] + H+ [cytosol] + Phosphate [cytosol] + Putrescine [cytosol] | several | 3.6.3.31 | (potF [SBO_0788] and potG [SBO_0789] and potH [SBO_0790] and potI [SBO_0791]) or (potA [SBO_1915] and potB [SBO_1916] and potC [SBO_1939] and potD [SBO_1940]) | -
Phosphatidylglycerol transport via ABC system (n-C12:0, periplasm) | ATP [cytosol] + H2O [cytosol] + Phosphatidylglycerol (didodecanoyl, n-C12:0) [cytosol] → ADP [cytosol] + H+ [cytosol] + Phosphatidylglycerol (didodecanoyl, n-C12:0) [periplasm] + Phosphate [cytosol] | several | - | msbA [SBO_2202] | -
Putrescine transport in via proton symport | H+ [periplasm] + Putrescine [periplasm] → H+ [cytosol] + Putrescine [cytosol] | several | - | ycjJ [SBO_1766] | -
Phosphatidylglycerol transport via ABC system (n-C14:0, periplasm) | ATP [cytosol] + H2O [cytosol] + Phosphatidylglycerol (ditetradecanoyl, n-C14:0) [cytosol] → ADP [cytosol] + H+ [cytosol] + Phosphatidylglycerol (ditetradecanoyl, n-C14:0) [periplasm] + Phosphate [cytosol] | several | - | msbA [SBO_2202] | -
Phosphatidylglycerol transport via ABC system (n-C14:1, periplasm) | ATP [cytosol] + H2O [cytosol] + Phosphatidylglycerol (ditetradec-7-enoyl, n-C14:1) [cytosol] → ADP [cytosol] + H+ [cytosol] + Phosphatidylglycerol (ditetradec-7-enoyl, n-C14:1) [periplasm] + Phosphate [cytosol] | several | - | msbA [SBO_2202] | -
Pyridoxamine import | Pyridoxamine [periplasm] → Pyridoxamine [cytosol] | several | - | - | -
Phosphatidylglycerol transport via ABC system (n-C16:0, periplasm) | ATP [cytosol] + H2O [cytosol] + Phosphatidylglycerol (dihexadecanoyl, n-C16:0) [cytosol] → ADP [cytosol] + H+ [cytosol] + Phosphatidylglycerol (dihexadecanoyl, n-C16:0) [periplasm] + Phosphate [cytosol] | several | - | msbA [SBO_2202] | -
Pyridoxine import | Pyridoxine [periplasm] → Pyridoxine [cytosol] | several | - | - | -
Phosphatidylglycerol transport via ABC system (n-C16:1, periplasm) | ATP [cytosol] + H2O [cytosol] + Phosphatidylglycerol (dihexadec-9-enoyl, n-C16:1) [cytosol] → ADP [cytosol] + H+ [cytosol] + Phosphatidylglycerol (dihexadec-9-enoyl, n-C16:1) [periplasm] + Phosphate [cytosol] | several | - | msbA [SBO_2202] | -
Pyridoxal import | Pyridoxal [periplasm] → Pyridoxal [cytosol] | several | - | - | -
Phosphatidylglycerol transport via ABC system (n-C18:0, periplasm) | ATP [cytosol] + H2O [cytosol] + Phosphatidylglycerol (dioctadecanoyl, n-C18:0) [cytosol] → ADP [cytosol] + H+ [cytosol] + Phosphatidylglycerol (dioctadecanoyl, n-C18:0) [periplasm] + Phosphate [cytosol] | several | - | msbA [SBO_2202] | -
Quinate transport (periplasm) | Quinate [periplasm] ⇌ Quinate [cytosol] | several | - | - | -
Phosphatidylglycerol transport via ABC system (n-C18:1, periplasm) | ATP [cytosol] + H2O [cytosol] + Phosphatidylglycerol (dioctadec-11-enoyl, n-C18:1) [cytosol] → ADP [cytosol] + H+ [cytosol] + Phosphatidylglycerol (dioctadec-11-enoyl, n-C18:1) [periplasm] + Phosphate [cytosol] | several | - | msbA [SBO_2202] | -
D-sorbitol transport via PEP:Pyr PTS (periplasm) | Phosphoenolpyruvate [cytosol] + D-Sorbitol [periplasm] → Pyruvate [cytosol] + D-Sorbitol 6-phosphate [cytosol] | several | - | ptsH [SBO_2439] and ptsI [SBO_2440] and srlA [SBO_2816] and srlB [SBO_2814] and srlE [SBO_2815] | -
L-rhamnose transport via proton symport (periplasm) | H+ [periplasm] + L-Rhamnose [periplasm] → H+ [cytosol] + L-Rhamnose [cytosol] | several | - | rhaT [SBO_3925] | -
D-tartrate transport via proton symport (3 H) (periplasm) | 3 H+ [periplasm] + D-tartrate [periplasm] → 3 H+ [cytosol] + D-tartrate [cytosol] | several | - | dcuB [SBO_4327] | -
L-serine reversible transport via proton symport (periplasm) | H+ [periplasm] + L-Serine [periplasm] ⇌ H+ [cytosol] + L-Serine [cytosol] | several | - | sdaC [SBO_2677] or tdcC [SBO_2981] | -
L-serine via sodium symport (periplasm) | Sodium [periplasm] + L-Serine [periplasm] → Sodium [cytosol] + L-Serine [cytosol] | several | - | ygjU [SBO_2950] | -
Taurine transport via ABC system (periplasm) | ATP [cytosol] + H2O [cytosol] + Taurine [periplasm] → ADP [cytosol] + H+ [cytosol] + Phosphate [cytosol] + Taurine [cytosol] | several | 3.6.3.36 | tauA [SBO_0259] and tauB [SBO_0260] and tauC [SBO_0261] | -
Phosphatidylglycerophosphate transport via ABC system (n-C12:0, periplasm) | ATP [cytosol] + H2O [cytosol] + Phosphatidylglycerophosphate (didodecanoyl, n-C12:0) [cytosol] → ADP [cytosol] + H+ [cytosol] + Phosphatidylglycerophosphate (didodecanoyl, n-C12:0) [periplasm] + Phosphate [cytosol] | several | - | msbA [SBO_2202] | -
Phosphatidylglycerophosphate transport via ABC system (n-C14:0, periplasm) | ATP [cytosol] + H2O [cytosol] + Phosphatidylglycerophosphate (ditetradecanoyl, n-C14:0) [cytosol] → ADP [cytosol] + H+ [cytosol] + Phosphatidylglycerophosphate (ditetradecanoyl, n-C14:0) [periplasm] + Phosphate [cytosol] | several | - | msbA [SBO_2202] | -
Thiol:disulfide reductase (DsbC) | Protein disulfide isomerase II (oxidized) [periplasm] + Fused thiol:disulfide interchange protein (reduced) [cytosol] → Protein disulfide isomerase II (reduced) [periplasm] + Fused thiol:disulfide interchange protein (oxidized) [cytosol] | several | - | dsbC [SBO_3099] and dsbD [SBO_4319] | -
Phosphatidylglycerophosphate transport via ABC system (n-C14:1, periplasm) | ATP [cytosol] + H2O [cytosol] + Phosphatidylglycerophosphate (ditetradec-7-enoyl, n-C14:1) [cytosol] → ADP [cytosol] + H+ [cytosol] + Phosphatidylglycerophosphate (ditetradec-7-enoyl, n-C14:1) [periplasm] + Phosphate [cytosol] | several | - | msbA [SBO_2202] | -
Thymidine transport in via proton symport (periplasm) | H+ [periplasm] + Thymidine [periplasm] → H+ [cytosol] + Thymidine [cytosol] | several | - | nupC [SBO_2418] or nupG [SBO_3026] | -
Thiamine transport via ABC system (periplasm) | ATP [cytosol] + H2O [cytosol] + Thiamin [periplasm] → ADP [cytosol] + H+ [cytosol] + Phosphate [cytosol] + Thiamin [cytosol] | several | - | tbpA [SBO_0055] and yabK [SBO_0054] and yabJ [SBO_0053] | -
Phosphatidylglycerophosphate transport via ABC system (n-C16:0, periplasm) | ATP [cytosol] + H2O [cytosol] + Phosphatidylglycerophosphate (dihexadecanoyl, n-C16:0) [cytosol] → ADP [cytosol] + H+ [cytosol] + Phosphatidylglycerophosphate (dihexadecanoyl, n-C16:0) [periplasm] + Phosphate [cytosol] | several | - | msbA [SBO_2202] | -
Phosphatidylglycerophosphate transport via ABC system (n-C16:1, periplasm) | ATP [cytosol] + H2O [cytosol] + Phosphatidylglycerophosphate (dihexadec-9-enoyl, n-C16:1) [cytosol] → ADP [cytosol] + H+ [cytosol] + Phosphatidylglycerophosphate (dihexadec-9-enoyl, n-C16:1) [periplasm] + Phosphate [cytosol] | several | - | msbA [SBO_2202] | -
Phosphatidylglycerophosphate transport via ABC system (n-C18:0, periplasm) | ATP [cytosol] + H2O [cytosol] + Phosphatidylglycerophosphate (dioctadecanoyl, n-C18:0) [cytosol] → ADP [cytosol] + H+ [cytosol] + Phosphatidylglycerophosphate (dioctadecanoyl, n-C18:0) [periplasm] + Phosphate [cytosol] | several | - | msbA [SBO_2202] | -
Thymine transport out via proton antiport (periplasm) | H+ [periplasm] + Thymine [cytosol] → H+ [cytosol] + Thymine [periplasm] | several | - | - | -
Phosphatidylglycerophosphate transport via ABC system (n-C18:1, periplasm) | ATP [cytosol] + H2O [cytosol] + Phosphatidylglycerophosphate (dioctadec-11-enoyl, n-C18:1) [cytosol] → ADP [cytosol] + H+ [cytosol] + Phosphatidylglycerophosphate (dioctadec-11-enoyl, n-C18:1) [periplasm] + Phosphate [cytosol] | several | - | msbA [SBO_2202] | -
Sucrose transport via PEP:Pyr  (periplasm) | Phosphoenolpyruvate [cytosol] + Sucrose [periplasm] → Pyruvate [cytosol] + Sucrose 6-phosphate [cytosol] | several | - | crr [SBO_2441] and SBO_2454 and ptsH [SBO_2439] and ptsI [SBO_2440] | -
Sulfoacetate transport via ABC system (periplasm) | ATP [cytosol] + H2O [cytosol] + Sulfoacetate [periplasm] → ADP [cytosol] + H+ [cytosol] + Phosphate [cytosol] + Sulfoacetate [cytosol] | several | - | ycbO [SBO_2227] and ssuB and ssuC | -
Trehalose transport via PEP:Pyr PTS (periplasm) | Phosphoenolpyruvate [cytosol] + Trehalose [periplasm] → Pyruvate [cytosol] + Alpha,alpha'-Trehalose 6-phosphate [cytosol] | several | 2.7.1.69 | crr [SBO_2441] and ptsH [SBO_2439] and ptsI [SBO_2440] and treB [SBO_4206] | -
L-tryptophan reversible transport via proton symport (periplasm) | H+ [periplasm] + L-Tryptophan [periplasm] ⇌ H+ [cytosol] + L-Tryptophan [cytosol] | several | - | mtr [SBO_3221] or tnaB [SBO_3666] or yddG [SBO_1584] or aroP [SBO_0101] | -
L-tyrosine reversible transport via proton symport (periplasm) | H+ [periplasm] + L-Tyrosine [periplasm] ⇌ H+ [cytosol] + L-Tyrosine [cytosol] | several | - | yddG [SBO_1584] or tyrP [SBO_1099] or aroP [SBO_0101] or pheP [SBO_0437] | -
Uracil transport in via proton symport (periplasm) | H+ [periplasm] + Uracil [periplasm] → H+ [cytosol] + Uracil [cytosol] | several | - | uraA [SBO_2518] | -
Urea transport via facilitate diffusion (periplasm) | Urea [periplasm] ⇌ Urea [cytosol] | several | - | glpF [SBO_3944] | -
Uridine transport in via proton symport (periplasm) | H+ [periplasm] + Uridine [periplasm] → H+ [cytosol] + Uridine [cytosol] | several | - | nupC [SBO_2418] or nupG [SBO_3026] | -
L-valine transport via ABC system (periplasm) | ATP [cytosol] + H2O [cytosol] + L-Valine [periplasm] → ADP [cytosol] + H+ [cytosol] + Phosphate [cytosol] + L-Valine [cytosol] | several | - | livF [SBO_3449] and livG [SBO_3450] and livH [SBO_3452] and livJ [SBO_3457] and livM [SBO_3451] | -
L-valine reversible transport via proton symport (periplasm) | H+ [periplasm] + L-Valine [periplasm] ⇌ H+ [cytosol] + L-Valine [cytosol] | several | - | brnQ [SBO_0295] or (ygaH [SBO_2834] and SBO_2835) | -
Xanthine transport in via proton symport (periplasm) | H+ [periplasm] + Xanthine [periplasm] → H+ [cytosol] + Xanthine [cytosol] | several | - | yicE [SBO_3723] | -
Xanthine reversible transport (periplasm) | Xanthine [periplasm] ⇌ Xanthine [cytosol] | several | - | - | -
D-xylose transport via ABC system (periplasm) | ATP [cytosol] + H2O [cytosol] + D-Xylose [periplasm] → ADP [cytosol] + H+ [cytosol] + Phosphate [cytosol] + D-Xylose [cytosol] | several | - | xylF [SBO_3574] and xylG [SBO_3575] and xylH [SBO_3576] | -
Hexanoate transport via proton symport, reversible (periplasm) | H+ [periplasm] + Hexanoate (n-C6:0) [periplasm] ⇌ H+ [cytosol] + Hexanoate (n-C6:0) [cytosol] | several | - | - | -
1-deoxy-d-xyluose transport | 1-deoxy-D-xylulose [periplasm] + H+ [periplasm] → 1-deoxy-D-xylulose [cytosol] + H+ [cytosol] | several | - | - | -
4-hydroxy-L-threonine transport | 4-Hydroxy-L-threonine [periplasm] + H+ [periplasm] ⇌ 4-Hydroxy-L-threonine [cytosol] + H+ [cytosol] | several | - | tdcC [SBO_2981] | -
D-arabinose transport via proton antiport (periplasm) | D Arabinose [cytosol] + H+ [periplasm] → D Arabinose [periplasm] + H+ [cytosol] | several | - | ydeA [SBO_1646] | -
Arginine/agmatine antiport (periplasm) | Agmatine [cytosol] + L-Arginine [periplasm] ⇌ Agmatine [periplasm] + L-Arginine [cytosol] | several | - | yjdE [SBO_4142] | -
Arginine/ornithine antiporter (periplasm) | L-Arginine [periplasm] + Ornithine [cytosol] ⇌ L-Arginine [cytosol] + Ornithine [periplasm] | several | - | SBO_1531 | -
L-arginine transport out via proton antiport (cytoplasm to periplasm) | L-Arginine [cytosol] + H+ [periplasm] → L-Arginine [periplasm] + H+ [cytosol] | several | - | yggA [SBO_3070] | -
L-arginine transport via ABC system (periplasm) | L-Arginine [periplasm] + ATP [cytosol] + H2O [cytosol] → ADP [cytosol] + L-Arginine [cytosol] + H+ [cytosol] + Phosphate [cytosol] | several | 3.6.3.21 | (argT [SBO_2347] and hisM [SBO_2344] and hisP [SBO_2343] and hisQ [SBO_2345]) or (artI [SBO_0797] and artJ [SBO_0794] and artM [SBO_0795] and artP [SBO_0798] and artQ [SBO_0796]) | -
Ornithine transport via ABC system (periplasm) | ATP [cytosol] + H2O [cytosol] + Ornithine [periplasm] → ADP [cytosol] + H+ [cytosol] + Ornithine [cytosol] + Phosphate [cytosol] | several | 3.6.3.21 | argT [SBO_2347] and hisM [SBO_2344] and hisP [SBO_2343] and hisQ [SBO_2345] | -
Citrate transport out via proton antiport (periplasm) | Citrate [cytosol] + H+ [periplasm] → Citrate [periplasm] + H+ [cytosol] | several | - | - | -
Citrate transport via succinate antiport (periplasm) | Citrate [periplasm] + Succinate [cytosol] → Citrate [cytosol] + Succinate [periplasm] | several | - | ybdS [SBO_0477] | -
Tartrate/succinate antiporter (periplasm) | Succinate [cytosol] + L-tartrate [periplasm] ⇌ Succinate [periplasm] + L-tartrate [cytosol] | several | - | ygjE [SBO_2921] | -
Succinate transport via proton symport (2 H) (periplasm) | 2 H+ [periplasm] + Succinate [periplasm] → 2 H+ [cytosol] + Succinate [cytosol] | several | - | dctA [SBO_3527] | -
Succinate:aspartate antiporter (periplasm) | L-Aspartate [periplasm] + Succinate [cytosol] → L-Aspartate [cytosol] + Succinate [periplasm] | several | - | dcuA [SBO_4318] or dcuB [SBO_4327] or dcuC [SBO_0486] | - Closed in the default model.
Succintate transport via proton symport (3 H) (periplasm) | 3 H+ [periplasm] + Succinate [periplasm] → 3 H+ [cytosol] + Succinate [cytosol] | several | - | dcuB [SBO_4327] or dcuA [SBO_4318] | -
Succinate transport out via proton antiport (periplasm) | H+ [periplasm] + Succinate [cytosol] → H+ [cytosol] + Succinate [periplasm] | several | - | - | -
Succinate:fumarate antiporter (periplasm) | Fumarate [periplasm] + Succinate [cytosol] → Fumarate [cytosol] + Succinate [periplasm] | several | - | dcuB [SBO_4327] or dcuC [SBO_0486] or dcuA [SBO_4318] | - Closed in the default model.
Succinate:malate antiporter (periplasm) | L-Malate [periplasm] + Succinate [cytosol] → L-Malate [cytosol] + Succinate [periplasm] | several | - | dcuA [SBO_4318] or dcuB [SBO_4327] or dcuC [SBO_0486] | - Closed in the default model.
L-malate transport out via proton antiport (periplasm) | H+ [periplasm] + L-Malate [cytosol] → H+ [cytosol] + L-Malate [periplasm] | several | - | - | -
Malate transport via proton symport (2 H) (periplasm) | 2 H+ [periplasm] + L-Malate [periplasm] → 2 H+ [cytosol] + L-Malate [cytosol] | several | - | dctA [SBO_3527] | -
Malate transport via proton symport (3 H) (periplasm) | 3 H+ [periplasm] + L-Malate [periplasm] → 3 H+ [cytosol] + L-Malate [cytosol] | several | - | dcuB [SBO_4327] or dcuA [SBO_4318] | -
Succinate:D-tartrate antiporter (periplasm) | Succinate [cytosol] + D-tartrate [periplasm] → Succinate [periplasm] + D-tartrate [cytosol] | several | - | dcuB [SBO_4327] | - Closed in the default model.
L-cysteine export via ABC system (cytoplasm to periplasm) | ATP [cytosol] + L-Cysteine [cytosol] + H2O [cytosol] → ADP [cytosol] + L-Cysteine [periplasm] + H+ [cytosol] + Phosphate [cytosol] | several | 3.6.3.21 | cydC [SBO_0819] and cydD [SBO_0820] | -
L-cysteine uptake via ABC system (periplasm) | ATP [cytosol] + L-Cysteine [periplasm] + H2O [cytosol] → ADP [cytosol] + L-Cysteine [cytosol] + H+ [cytosol] + Phosphate [cytosol] | several | 3.6.3.21 | - | -
L-cysteine export via facilitated transport | L-Cysteine [cytosol] → L-Cysteine [periplasm] | several | - | yfiK [SBO_2610] | -
Formate transport via proton symport (uptake only, periplasm) | Formate [periplasm] + H+ [periplasm] → Formate [cytosol] + H+ [cytosol] | several | - | focA [SBO_2190] | -
Formate transport via diffusion (cytoplasm to periplasm) | Formate [cytosol] → Formate [periplasm] | several | - | focA [SBO_2190] | -
Glutathione export via ABC system (cytoplasm to periplasm) | ATP [cytosol] + Reduced glutathione [cytosol] + H2O [cytosol] → ADP [cytosol] + Reduced glutathione [periplasm] + H+ [cytosol] + Phosphate [cytosol] | several | - | cydC [SBO_0819] and cydD [SBO_0820] | -
Reduced glutathione via ABC system (periplasm) | ATP [cytosol] + Reduced glutathione [periplasm] + H2O [cytosol] → ADP [cytosol] + Reduced glutathione [cytosol] + H+ [cytosol] + Phosphate [cytosol] | several | - | SBO_0719 and SBO_0720 and SBO_0721 and SBO_0722 | -
L-lysine transport via ABC system (periplasm) | ATP [cytosol] + H2O [cytosol] + L-Lysine [periplasm] → ADP [cytosol] + H+ [cytosol] + L-Lysine [cytosol] + Phosphate [cytosol] | several | 3.6.3.21 | argT [SBO_2347] and hisM [SBO_2344] and hisP [SBO_2343] and hisQ [SBO_2345] | -
L-lysine transport out via proton antiport (cytoplasm to periplasm) | H+ [periplasm] + L-Lysine [cytosol] → H+ [cytosol] + L-Lysine [periplasm] | several | - | yggA [SBO_3070] | -
L-lysine transport in via proton symport (periplasm) | H+ [periplasm] + L-Lysine [periplasm] → H+ [cytosol] + L-Lysine [cytosol] | several | - | lysP [SBO_2171] | -
Melibiose transport in via symport (periplasm) | H+ [periplasm] + Melibiose [periplasm] → H+ [cytosol] + Melibiose [cytosol] | several | - | melB | -
Melibiose transport in via antiport (periplasm) | H+ [periplasm] + Melibiose [cytosol] → H+ [cytosol] + Melibiose [periplasm] | several | - | ydeA [SBO_1646] | -
Spermidine transport via ABC system (periplasm) | ATP [cytosol] + H2O [cytosol] + Spermidine [periplasm] → ADP [cytosol] + H+ [cytosol] + Phosphate [cytosol] + Spermidine [cytosol] | several | 3.6.3.31 | potA [SBO_1915] and potB [SBO_1916] and potC [SBO_1939] and potD [SBO_1940] | -
Spermidine transport out via proton antiport (periplasm) | H+ [periplasm] + Spermidine [cytosol] → H+ [cytosol] + Spermidine [periplasm] | several | - | SBO_1537 and SBO_1536 | -
L-threonine transport via ABC system (periplasm) | ATP [cytosol] + H2O [cytosol] + L-Threonine [periplasm] → ADP [cytosol] + H+ [cytosol] + Phosphate [cytosol] + L-Threonine [cytosol] | several | - | livF [SBO_3449] and livG [SBO_3450] and livH [SBO_3452] and livJ [SBO_3457] and livM [SBO_3451] | -
L-threonine efflux transport via proton antiport (periplasm) | H+ [periplasm] + L-Threonine [cytosol] → H+ [cytosol] + L-Threonine [periplasm] | several | - | ybiF [SBO_0704] or yigJ [SBO_3835] | -
L-threonine reversible transport via proton symport (periplasm) | H+ [periplasm] + L-Threonine [periplasm] ⇌ H+ [cytosol] + L-Threonine [cytosol] | several | - | tdcC [SBO_2981] | -
L-threonine  via sodium symport (periplasm) | Sodium [periplasm] + L-Threonine [periplasm] → Sodium [cytosol] + L-Threonine [cytosol] | several | - | ygjU [SBO_2950] | -

Subsystem: Transport, Inner Membrane